EC 1.14.16.2: tyrosine 3-monooxygenase (BRENDA) (part 4 of 8)
Reaction: L-tyrosine + tetrahydrobiopterin + O2 = L-Dopa + 4a-hydroxytetrahydrobiopterin

Protein in Homo sapiens: 4 isoforms hTH1, hTH2, hTH3, hTH4 [Martinez 1993, Nasrin 1994, Haavik 1997]; isoform 1 hTH1 [Martinez 1996, Almas 2000]; studied in [Marles 2003, Royo 2004, Frantom 2006, Sura 2006, Urano 2006, Ogawa 2006, Rao 2007, Gos 2008, He 2008, Kawagishi 2008, Gao 2007, Klongpanichapak 2008, Beach 2008, Gordon 2009a, Nakashima 2009, Rosmaninho-Salgado 2009, Gordon 2009b, Vermeer 2013, Calvo 2011, Higgins 2012, Neira 2016, Hole 2015, Jorge-Finnigan 2017, Baumann 2016, Wang 2017]; isozyme TH-1 to TH-4 [Roma 2007]; isozymes TH1 and TH4 [Scholz 2008]; isozyme TH 1 [Thoeny 2008]; FCPE (Q40301) [Warner 2009]; TH (P07101) [Briggs 2011, Roberts 2013, Briggs 2014a, Skjevik 2014, Ghorbani 2016, Nagatsu 2016, Banerjee 2014, Leite 2016]
Reaction and mechanism in Homo sapiens: L-tyrosine + a 5,6,7,8-tetrahydropteridine + O2 = L-dopa + a 4a-hydroxy-5,6,7,8-tetrahydropteridine (H-NMR analysis of conformation of the complex between phenylalanine, 6-methyltetrahydropterin and isoform hTH1) [Martinez 1993]; L-tyrosine + a 5,6,7,8-tetrahydropteridine + O2 = L-dopa + a 4a-hydroxy-5,6,7,8-tetrahydropteridine (secondary structure and conformation analysis of phosphorylated and unphosphorylated isoform hTH1) [Martinez 1996]; L-tyrosine + a 5,6,7,8-tetrahydropteridine + O2 = L-dopa + a 4a-hydroxy-5,6,7,8-tetrahydropteridine (phosphorylation site of hTH1 is Ser-40) [Martinez 1996]; L-tyrosine + a 5,6,7,8-tetrahydropteridine + O2 = L-dopa + a 4a-hydroxy-5,6,7,8-tetrahydropteridine (ligand binding model, hTH1) [Almas 2000]
Natural substrates and products in Homo sapiens: L-tyrosine + tetrahydrobiopterin + O2 -> 3,4-dihydroxy-L-phenylalanine + dihydrobiopterin + H2O [Martinez 1993, Vermeer 2013, Briggs 2014a, Skjevik 2014, Higgins 2012]; L-tyrosine + (6R)-L-erythro-tetrahydrobiopterin + O2 -> ? (probable regulatory role of cosubstrate for all 4 isoforms) [Nasrin 1994]; L-tyrosine + tetrahydrobiopterin + O2 -> 3,4-dihydroxy-L-phenylalanine + dihydrobiopterin + H2O (first step in biosynthesis of catecholamines such as norepinephrine, epinephrine and dopamine) [Martinez 1996]; L-tyrosine + tetrahydrobiopterin + O2 -> 3,4-dihydroxy-L-phenylalanine + dihydrobiopterin + H2O (rate-limiting step in catecholamine biosynthesis) [Martinez 1996]; direct function for tyrosine hydroxylase in the melanosome via a cencerted action with tyrosinase to promote pigmentation [Marles 2003]; the enzyme catalyzes the rate-limiting step in the biosynthesis of dopmaine. The physiological effects of the mutations described in cases of autosomal recessive DOPA-responsive dystonia are primarily due to the decreased stability of the mutant proteins razher than decreases in their intrinsic activities [Royo 2004]; L-tyrosine + tetrahydrobiopterin + O2 -> 3,4-dihydroxy-L-phenylalanine + 4a-hydroxytetrahydrobiopterin + H2O (rate-limiting enzyme of the catecholamine biosynthesis) [Roma 2007]; L-tyrosine + tetrahydrobiopterin + O2 -> 3,4-dihydroxy-L-phenylalanine + 4a-hydroxytetrahydrobiopterin + H2O (tyrosine hydroxylase is the rate-limiting enzyme in catecholamine biosynthesis) [Rao 2007]; L-tyrosine + tetrahydrobiopterin + O2 -> 3,4-dihydroxy-L-phenylalanine + 4a-hydroxytetrahydrobiopterin + H2O (key enzyme in dopamine synthesis, negative catecholamine end-product regulation, overview) [Scholz 2008]; L-tyrosine + tetrahydrobiopterin + O2 -> 3,4-dihydroxy-L-phenylalanine + 4a-hydroxytetrahydrobiopterin + H2O (the glial cell line-derived neurotrophic factor, GDNF, is involved in the regulation of tyrosine hydroxylase levels in the midbrain) [He 2008]; L-tyrosine + tetrahydrobiopterin + O2 -> 3,4-dihydroxy-L-phenylalanine + 4a-hydroxytetrahydrobiopterin + H2O [Kawagishi 2008]; L-tyrosine + tetrahydrobiopterin + O2 -> 3,4-dihydroxy-L-phenylalanine + 4a-hydroxytetrahydrobiopterin + H2O (rate-limiting enzyme in the synthesis of catecholamine neurotransmitters, complex regulation by the cofactor including both enzyme inactivation and conformational stabilization, enzyme defects are associated with L-DOPA responsive and non-responsive dystonia and infantile parkinsonism, overview) [Thoeny 2008]
Natural substrates and products in Homo sapiens: L-tyrosine + tetrahydrobiopterin + O2 -> 3,4-dihydroxy-L-phenylalanine + 4a-hydroxytetrahydrobiopterin + H2O (alpha-synuclein is a negative regulator of the enzyme and the dopamine biosynthesis pathway) [Gao 2007]; L-tyrosine + tetrahydrobiopterin + O2 -> 3,4-dihydroxy-L-phenylalanine + 4a-hydroxytetrahydrobiopterin + H2O (key and rate-limiting enzyme in dopamine and other catecholamine biosynthesis, regulation, mechanisms, overview) [Klongpanichapak 2008]; L-tyrosine + tetrahydrobiopterin + O2 -> 3,4-dihydroxy-L-phenylalanine + dihydrobiopterin + H2O (the enzyme shows high substrate specificity for L-tyrosine) [Calvo 2011]; L-tyrosine + tetrahydrobiopterin + O2 -> 3,4-dihydroxy-L-phenylalanine + dihydrobiopterin + H2O (the enzyme prefers L-tyrosine as a substrate over L-phenylalanine by an order of magnitude and over L-tryptophan by 25fold) [Roberts 2013]; L-tyrosine + tetrahydrobiopterin + O2 -> L-dopa + 4a-hydroxytetrahydrobiopterin + H2O [Ghorbani 2016, Neira 2016, Hole 2015, Jorge-Finnigan 2017, Nagatsu 2016, Banerjee 2014, Leite 2016, Baumann 2016, Wang 2017]
Substrates and products in Homo sapiens: L-phenylalanine + tetrahydropteridine + 2 O2 -> 3,4-dihydroxy-L-phenylalanine + dihydropteridine + 2 H2O [Martinez 1993]; L-phenylalanine + tetrahydropteridine + O2 -> L-tyrosine + dihydropteridine + H2O [Martinez 1993]; L-tyrosine + 6-methyltetrahydropterin + O2 -> ? (higher activity than with tetrahydropterin) [Martinez 1993]; L-tyrosine + tetrahydrobiopterin + O2 -> 3,4-dihydroxy-L-phenylalanine + dihydrobiopterin + H2O (product: 3,4-dihydroxy-L-phenylalanine is identical with dopa) [Martinez 1993, Nasrin 1994, Haavik 1997, Martinez 1996]; L-tyrosine + (6R)-L-erythro-tetrahydrobiopterin + O2 -> ? (cosubstrate has a regulatory role for all 4 isoforms) [Nasrin 1994]; L-tyrosine + (6RS)-L-erythro-tetrahydrobiopterin + O2 -> ? [Nasrin 1994]; L-tyrosine + (6S)-L-erythro-tetrahydrobiopterin + O2 -> ? [Nasrin 1994]; L-tyrosine + 6-methyltetrahydropterin + O2 -> ? [Nasrin 1994]; 3,4-dihydroxy-L-phenylalanine + 6,7-dimethyltetrahydropteridine + O2 -> ? (i.e. L-dopa) [Haavik 1997]; 3,4-dihydroxy-L-phenylalanine + 6,7-dimethyltetrahydropteridine + O2 -> ? (L-dopa-oxidase activity) [Haavik 1997]; 3,4-dihydroxy-L-phenylalanine + tetrahydropterin + O2 -> ? (i.e. L-dopa) [Haavik 1997]; 3,4-dihydroxy-L-phenylalanine + tetrahydropterin + O2 -> ? (4 isoforms, thiols required, stimulation by Fe2+ and tetrahydropterin) [Haavik 1997]; under aerobic conditions can generate significant amounts of reactive oxygen species, including hydrogen peroxide and hydroxyl radicals [Haavik 1997]; L-tyrosine + (6R)-L-erythro-tetrahydrobiopterin + O2 -> ? (recombinant hTH1) [Almas 2000]; L-tyrosine + 2-methyl-4-oxo-5,6,7,8-tetrahydropterin + O2 -> ? (recombinant hTH1) [Almas 2000]; L-tyrosine + tetrahydrobiopterin + O2 -> 3,4-dihydroxy-L-phenylalanine + dihydrobiopterin + H2O (recombinant hTH1; product: 3,4-dihydroxy-L-phenylalanine is identical with dopa) [Almas 2000]; active with diverse tetrahydropterin analogues, substituted at C6, C7 or C3, overview [Almas 2000]; L-tyrosine + tetrahydrobiopterin + O2 -> 3,4-dihydroxy-L-phenylalanine + 4a-hydroxytetrahydrobiopterin + H2O [Royo 2004, Roma 2007, Rao 2007, Scholz 2008, He 2008, Thoeny 2008, Gao 2007, Klongpanichapak 2008, Gordon 2009a, Briggs 2011]; L-tyrosine + 6,7-dimethyl-2-amino-4-hydroxy-5,6,7,8-tetrahydopteridine + O2 -> 3,4-dihydroxyphenylalanine + ? [Sura 2006]; L-tyrosine + (6R)-L-erythro-1',2'-dihydroxypropyltetrahydropterin + O2 -> ? [Urano 2006]; L-tyrosine + 6,7-dimethyl-2-amino-4-hydroxy-5,6,7,8-tetrahydopteridine + O2 -> ? [Ogawa 2006]
Substrates and products in Homo sapiens: L-tyrosine + 5,6,7,8-tetrahydro-L-biopterin + O2 -> 3,4-dihydroxy-L-phenylalanine + 4a-hydroxytetrahydro-L-biopterin [Nakashima 2009]; L-tyrosine + 5,6,7,8,-tetrahydro-L-biopterin + O2 -> 3,4-dihydroxy-L-phenylalanine + 4a-hydroxytetrahydro-L-biopterin [Gordon 2009b]; L-phenylalanine + tetrahydrobiopterin + O2 -> L-tyrosine + 3-hydroxyphenylalanine + dihydropteridine + H2O (the enzyme prefers L-tyrosine as a substrate over L-phenylalanine by an order of magnitude) [Roberts 2013]; L-tryptophan + tetrahydrobiopterin + O2 -> ? (the enzyme prefers L-tyrosine as a substrate over L-tryptophan by 25fold) [Roberts 2013]
Cofactors in Homo sapiens: tetrahydrobiopterin [Royo 2004, Roma 2007, Rao 2007, Scholz 2008, He 2008, Kawagishi 2008, Klongpanichapak 2008, Gordon 2009a, Vermeer 2013, Calvo 2011, Roberts 2013, Briggs 2014a, Skjevik 2014, Higgins 2012, Nagatsu 2016]; (6R)-L-erythro-5,6,7,8-tetrahydrobiopterin (i.e. BH4, complex regulation by the cofactor including both enzyme inactivation and conformational stabilization, competitive inhibition) [Thoeny 2008]; 5,6,7,8-tetrahydro-L-biopterin [Nakashima 2009, Gordon 2009b]; a non-heme iron enzyme [Roberts 2013]
Metals and ions in Homo sapiens: Iron (incorporation of stoichiometric amounts of Fe2+ leads to 40fold increase in activity) [Martinez 1993]; Iron (required) [Nasrin 1994, Haavik 1997]; Cu2+ (slightly activating) [Haavik 1997]; Iron (Fe2+ activates) [Haavik 1997]; Iron [Almas 2000]; Fe2+ (localized at the active site, the ferric is the inactive state, modelling of catecholamine and 6,7-dihydroxylated tetrahydroisoquinoline inhibitor docking to the active site Fe2+, overview) [Scholz 2008]; Fe2+ [Briggs 2011]; Fe2+ (contains Fe2+) [Nagatsu 2016]
Activators (+) in Homo sapiens: inhibitory effect of several compounds on L-dopa-oxidase activity [Haavik 1997]; activation by phosphorylation [Haavik 1997, Martinez 1996]; thiols (activate the L-dopa activity) [Haavik 1997]; ethanol induces the enzyme activation of the cAMP/cyclic AMP-dependent protein kinase A pathway, the activation is reversible by ibogaine via glial cell line-derived neurotrophic factor, GNDF. Ethanol treatment results in an increase in tyrosine hydroxylase association with the chaperone heat shock protein that is mediated by the cAMP/PKA pathway and inhibited by GDNF, overview [He 2008]; phosphorylation at Ser40 activates the enzyme, the phosphorylation is inhibited by alpha-synuclein, up to 183% induced by amphetamines, the phosphorylation inhibition is inhibited by melatonin, mechanisms, overview [Klongpanichapak 2008]; 50 ng/ml epidermal growth factor significantly increases the phosphorylation of Ser31 in isoform TH1, while no phosphorylation of Ser35 in isoform TH2 is detected, stimulation with epidermal growth factor does not result in any changes in the phosphorylation of Ser40/44 or Ser19 or TH protein levels [Gordon 2009a]; muscarine significantly increases the phosphorylation of Ser40/44 and induces a substantial increase in the phosphorylation of Ser19 in both isoform TH1 and TH2 cells [Gordon 2009a]; stimulation with 0.01 mM forskolin significantly increases the phosphorylation of Ser40/44 in both isoform TH1 and TH2 cells. There is no significant difference in the level of forskolin-induced phosphorylation of Ser40/44 between isoform TH1 and TH2 cells. Ser31 phosphorylation levels are unchanged in isoform TH1, and phosphorylation of Ser35 is not detectable in isoform TH2 in either the control or stimulated cells, forskolin does not change Ser19 phosphorylation or total tyrosine hydroxylase protein levels in either cell type [Gordon 2009a]; 10 ng/ml interleukin-1beta induces the phosphorylation of tyrosine hydroxylase at Ser40 1.4fold, 0.0001 mM forskolin induces a 1.5fold increase on tyrosine hydroxylase phosphorylation [Rosmaninho-Salgado 2009]; forskolin (forskolin selectively increases the phosphorylation of tyrosine hydroxylase at Ser40 by 1.8fold without increasing total tyrosine hydroxylase protein levels) [Gordon 2009b]; 14-3-3gamma (homodimeric 14-3-3gamma protein is the strongest activator) [Ghorbani 2016]; not activated by GSH [Wang 2017]; nitric oxide (S-nitrosylation by nitric oxide at Cys279 enhances the enzymatic activity by about 25%) [Wang 2017]
Inhibitors (-) in Homo sapiens: Co2+ (competitive against Fe2+) [Martinez 1993]; L-erythro-7,8-dihydrobiopterin (competitive against tetrahydropterin) [Martinez 1993]; Ni2+ (competitive against Fe2+) [Martinez 1993]; Zn2+ (competitive against Fe2+) [Martinez 1993]; tyrosine (substrate inhibition, with (6R)-L-erythro-tetrahydrobiopterin) [Nasrin 1994]; 1,10-phenanthroline (complete) [Haavik 1997]; 3-iodo-L-tyrosine (complete) [Haavik 1997]; Bathocuproine sulfonate (slightly) [Haavik 1997]; bathophenanthroline sulfonate [Haavik 1997]; dihydrobiopterin (L-dopa-oxidase activity) [Haavik 1997]; L-Dopa (above 0.15 mM inhibiting L-dopa-oxidase activity in presence of tetrahydropterin, but not with 6,7-dimethyltetrahydropterin) [Haavik 1997]; noradrenaline [Haavik 1997, Nakashima 2009]; Catecholamines (feedback inhibition, reversible by phosphorylation) [Martinez 1996]; 2,4-diamino-6-dihydroxypropyl-5,6,7,8-tetrahydropterin (competitive against (6R)-L-erythro-tetrahydrobiopterin) [Almas 2000]; 5(N-phenylthiocarbamoyl)-5,6,7,8-tetrahydropterin [Almas 2000]; 5-methyl-5,6,7,8-tetrahydropterin (competitive against (6R)-L-erythro-tetrahydrobiopterin) [Almas 2000]; 6-[2-(4-benzoylphenyl)propionyloxymethyl]-5,6,7,8-tetrahydropterin (competitive against (6R)-L-erythro-tetrahydrobiopterin) [Almas 2000]; 7-amino-3,3a,4,5-tetrahydro-8H-2-oxa-5,6,8,9b-tetraaza-cyclopenta[a]naphthalene-1,9-dione (competitive against (6R)-L-erythro-tetrahydrobiopterin) [Almas 2000]; 8-methyl-6,7-dimethyl-5,6,7,8-tetrahydropterin (competitive against (6R)-L-erythro-tetrahydrobiopterin) [Almas 2000]; L-tyrosine [Royo 2004]; (6R)-L-erythro-1',2'-dihydroxypropyltetrahydropterin (80% inhibition when the enzyme is preincubated with (6R)-L-erythro-1',2'-dihydroxypropyltetrahydropterin. Inhibition was attenuated by simultanious addition of dopamine) [Urano 2006]; (6S)-L-erythro-1',2'-dihydroxypropyltetrahydropterin (80% inhibition when the enzyme is preincubated with (6S)-L-erythro-1',2'-dihydroxypropyltetrahydropterin) [Urano 2006]; 6-methyltetrahydropterin (80% inhibition when the enzyme is preincubated with 6-methyltetrahydropterin) [Urano 2006]; Co2+ (80% inhibition at 0.1 mM) [Ogawa 2006]; L-phenylalanine [Ogawa 2006]; Mn2+ (50% inhibition at 0.01 mM) [Ogawa 2006]; Catecholamines (e.g. dopamine, feedback inhibition, phosphorylation by protein kinase A at Ser40, the most prominent of these regulatory sites, increases the dissociation rate of bound catecholamine inhibitors) [Scholz 2008]; dopamine (binds to the iron ion at the active site) [Scholz 2008]
Inhibitors (-) in Homo sapiens: no inhibition by nonhydroxylated N-methyl-1,2,3,4-tetrahydroisoquinoline [Scholz 2008]; N-methyl-norsalsolinol (noncompetitive with respect to L-tyrosine, N-methyl-norsalsolinol and related tetrahydroisoquinolines accumulate in the nigrostriatal system of the human brain and are increased in the cerebrospinal fluid of patients with Parkinsons disease) [Scholz 2008]; N-methyl-salsolinol [Scholz 2008]; norsalsolinol (N-methyl-norsalsolinol and related tetrahydroisoquinolines accumulate in the nigrostriatal system of the human brain and are increased in the cerebrospinal fluid of patients with Parkinsons disease) [Scholz 2008]; glial cell line-derived neurotrophic factor, GDNF, supresses the enzyme expression in the midbrain [He 2008]; (6R)-L-erythro-5,6,7,8-tetrahydrobiopterin (i.e. BH4, cofactor, complex regulation by the cofactor including both enzyme inactivation and conformational stabilization, competitive inhibition, synergistically with DTT) [Thoeny 2008]; dopamine (feedback inhibitor and catecholamine product, binding inhibits and stabilizes the enzyme, reversible and competitive inhibition with respect to tetrahydrobiopterin) [Thoeny 2008]; DTT (inactivates the enzyme, synergistically with tetrahydrobiopterin) [Thoeny 2008]; phosphorylation at Ser40 activates the enzyme, the phosphorylation is inhibited by alpha-synuclein, up to 183% induced by amphetamines, the phosphorylation inhibition is inhibited by melatonin, mechanisms, overview [Klongpanichapak 2008]; UO126 significantly inhibits the basal phosphorylation of Ser40 in isoform TH1, but does not inhibit the phosphorylation of Ser44 in isoform TH2 [Gordon 2009a]; adrenaline [Nakashima 2009]; dopamine [Nakashima 2009, Briggs 2011, Briggs 2014a]; alpha-methyl-p-tyrosine (complete inhibition at 0.001 mM) [Rosmaninho-Salgado 2009]; 3,4-dihydroxy-L-phenylalanine (incubation with 3,4-dihydroxy-L-phenylalanine results in an inhibition of tyrosine hydroxylase activity in situ under both basal conditions and conditions that promote the phosphorylation of Ser40. 3,4-dihydroxy-L-phenylalanine binding to the high affinity site alone inhibits tyrosine hydroxylase activity to approximately 15% and 24% of control (non-dopamine bound) levels at 0.02 mM and 2.0 mM 5,6,7,8-tetrahydrobiopterin, respectively) [Gordon 2009b]; there is no significant decrease in tyrosine hydroxylase activity at 0.02 mM or 2.0 mM 5,6,7,8-tetrahydrobiopterin following ovalbumin-coated charcoal treatment [Gordon 2009b]
Inhibitors (-) in Homo sapiens: 3,4-dihydroxyphenylacetaldehyde (potent inhibitor, 0.01 and 0.02 mM cause 66% and 75% inhibition, respectively) [Vermeer 2013]; 3-iodo-L-tyrosine (competitive inhibitor) [Vermeer 2013]; CoCl2 (0.1 mM CoCl2 results in more than 80% inhibition) [Vermeer 2013]; 3,4-dihydroxy-L-phenylalanine (product inhibition) [Calvo 2011]; 3,4-dihydroxyphenylacetaldehyde (potent inhibitor) [Higgins 2012]; L-alpha-methyl-p-tyrosine (specific and potent inhibitor) [Nagatsu 2016]
Ki in Homo sapiens: 0.07 mM for L-erythro-7,8-dihydrobiopterin [Martinez 1993]; 0.001 mM for 6-[2-(4-benzoylphenyl)propionyloxymethyl]-5,6,7,8-tetrahydropterin [Almas 2000]; 0.016 mM for 2,4-diamino-6-dihydroxypropyl-5,6,7,8-tetrahydropterin [Almas 2000]; 0.063 mM for 5-methyl-5,6,7,8-tetrahydropterin [Almas 2000]; 0.138 mM for 7-amino-3,3a,4,5-tetrahydro-8H-2-oxa-5,6,8,9b-tetraaza-cyclopenta[a]naphthalene-1,9-dione [Almas 2000]; 0.617 mM for 8-methyl-6,7-dimethyl-5,6,7,8-tetrahydropterin [Almas 2000]; 2.83 mM for 5(N-phenylthiocarbamoyl)-5,6,7,8-tetrahydropterin [Almas 2000]; 0.037 mM for L-tyrosine (pH 7.0, 30°C, mutant enzyme T283M) [Royo 2004]; 0.044 mM for L-tyrosine (pH 7.0, 30°C, mutant enzyme T463M) [Royo 2004]; 0.046 mM for L-tyrosine (pH 7.0, 30°C, wild-type enzyme) [Royo 2004]; 0.048 mM for L-tyrosine (pH 7.0, 30°C, mutant enzyme R306H) [Royo 2004]; 0.073 mM for L-tyrosine (pH 7.0, 30°C, mutant enzyme T245P) [Royo 2004]; 0.103 mM for L-phenylalanine (0-0.4 mM L-tyrosine, 0-0.2 mM L-phenylalanine, 1 mM 6,7-dimethyl-2-amino-4-hydroxy-5,6,7,8-tetrahydopteridine, 200 mM Na-HEPES pH 7.0, 100 mM 2-mercaptoethanol, 0.2 mg/ml catalase, 37°C) [Ogawa 2006]; 0.07 mM for (6R)-L-erythro-5,6,7,8-tetrahydrobiopterin (pH 7.0, 25°C, versus (6R)-L-erythro-5,6,7,8-tetrahydrobiopterin) [Thoeny 2008]
IC50 in Homo sapiens: 0.0002 mM for dopamine [Scholz 2008]; 0.0003 mM for N-methyl-norsalsolinol [Scholz 2008]; 0.004 mM for N-methyl-salsolinol [Scholz 2008]; 0.01 mM for norsalsolinol [Scholz 2008]; 0.000256 mM for dopamine (wild type, phosphorylated protein, pH 7.2, 30°C) [Briggs 2011]; 0.0004 mM for dopamine (wild type protein, pH 7.2, 30°C) [Briggs 2011]; 0.00093 mM for dopamine (F300Y mutant protein, pH 7.2, 30°C) [Briggs 2011]; 0.00098 mM for dopamine (Y371F mutant protein, pH 7.2, 30°C) [Briggs 2011]; 0.00107 mM for dopamine (L294A mutant protein, pH 7.2, 30°C) [Briggs 2011]; 0.00143 mM for dopamine (E332D mutant protein, pH 7.2, 30°C) [Briggs 2011]; 0.00248 mM for dopamine (E332D phosphorylated mutant protein, pH 7.2, 30°C) [Briggs 2011]; 0.0136 mM for dopamine (E332D phosphorylated mutant protein, pH 7.2, 30°C) [Briggs 2011]; 0.05 mM for 3-iodo-L-tyrosine (pH and temperature not specified in the publication) [Vermeer 2013]; 0.0022 mM for 3,4-dihydroxy-L-phenylalanine (at pH 7.0 and 25°C) [Calvo 2011]; 0.000595 mM for dopamine (wild type enzyme, pH and temperature not specified in the publication) [Briggs 2014a]; 0.000645 mM for dopamine (mutant enzyme K170E/L480A, pH and temperature not specified in the publication) [Briggs 2014a]
KM in Homo sapiens: 0.011 mM for tyrosine [Martinez 1993]; 0.06-0.1 mM for 6-Methyl-5,6,7,8-tetrahydropterin [Martinez 1993]; 0.085 mM for phenylalanine [Martinez 1993]; Km dependent on cosubstrate type and concentration, overview for 4 isoforms [Nasrin 1994]; 0.055 mM for tyrosine (recombinant isoform hTH2, with 6-methyltetrahydropterin) [Nasrin 1994]; 0.066 mM for tyrosine (recombinant isoform hTH4, with 6-methyltetrahydropterin) [Nasrin 1994]; 0.074 mM for tyrosine (recombinant isoform hTH3, with 6-methyltetrahydropterin) [Nasrin 1994]; 0.166 mM for tyrosine (recombinant isoform hTH1, with 6-methyltetrahydropterin) [Nasrin 1994]; 0.01 mM for Tetrahydropterin (recombinant phosphorylated hTH1, L-dopa-oxidase activity) [Haavik 1997]; 0.056 mM for L-Dopa (recombinant hTH1, dopa-oxidase activity with tetrahydropterin) [Haavik 1997]; 0.146 mM for L-Dopa (recombinant, dopa-oxidase activity with 6,7-dimethyltetrahydropterin) [Haavik 1997]; Km-values of diverse tetrahydropterin analogues, substituted at C6, C7 or C3 [Almas 2000]; 0.009 mM for tetrahydrobiopterin (pH 7.0, 30°C, mutant enzyme T463M) [Royo 2004]; 0.01 mM for tetrahydrobiopterin (pH 7.0, 30°C, mutant enzyme R306H) [Royo 2004]; 0.01 mM for tetrahydrobiopterin (pH 7.0, 30°C, mutant enzyme T283M) [Royo 2004]; 0.013 mM for tetrahydrobiopterin (pH 7.0, 30°C, wild-type enzyme) [Royo 2004]; 0.014 mM for tetrahydrobiopterin (pH 7.0, 30°C, mutant enzyme T245P) [Royo 2004]; 0.039 mM for L-tyrosine (pH 7.0, 30°C, mutant enzyme T283M) [Royo 2004]; 0.042 mM for L-tyrosine (pH 7.0, 30°C, mutant enzyme R306H) [Royo 2004]; 0.043 mM for L-tyrosine (pH 7.0, 30°C, mutant enzyme T463M) [Royo 2004]; 0.046 mM for L-tyrosine (pH 7.0, 30°C, wild-type enzyme) [Royo 2004]; 0.066 mM for L-tyrosine (pH 7.0, 30°C, mutant enzyme T245P) [Royo 2004]; 0.045 mM for 6,7-dimethyl-2-amino-4-hydroxy-5,6,7,8-tetrahydopteridine (0.1 mM L-tyrosine, 0.1 mg/ml catalase, 50 mM HEPES pH 7.0, 0.01 mM ferrous ammonium sulfate, 1 mM dithiothreitol, 25°C) [Sura 2006]; 0.08 mM for L-tyrosine (0.38 mM 6,7-dimethyl-2-amino-4-hydroxy-5,6,7,8-tetrahydopteridine, 0.1 mg/ml catalase, 50 mM HEPES pH 7.0, 0.01 mM ferrous ammonium sulfate, 1 mM dithiothreitol, 25°C) [Sura 2006]; 0.017 mM for L-tyrosine (0-0.4 mM L-tyrosine, 1 mM 6,7-dimethyl-2-amino-4-hydroxy-5,6,7,8-tetrahydopteridine, 200 mM Na-HEPES pH 7.0, 100 mM 2-mercaptoethanol, 0.2 mg/ml catalase, 37°C) [Ogawa 2006]; both the cofactor (6R)-L-erythro-5,6,7,8-tetrahydrobiopterin and the feedback inhibitor dopamine increase the kinetic stability of human isozyme 1 in vitro [Thoeny 2008]
KM in Homo sapiens: 0.0056 mM for tetrahydrobiopterin (wild type, phosphorylated protein, pH 7.2, 30°C) [Briggs 2011]; 0.0068 mM for tetrahydrobiopterin (wild type protein, dopamine bound but removed from low-affinity site, pH 7.2, 30°C) [Briggs 2011]; 0.0072 mM for tetrahydrobiopterin (E332D phosphorylated mutant protein, pH 7.2, 30°C) [Briggs 2011]; 0.0083 mM for tetrahydrobiopterin (E332D mutant protein, pH 7.2, 30°C) [Briggs 2011]; 0.0099 mM for tetrahydrobiopterin (L294Y phosphorylated mutant protein, pH 7.2, 30°C) [Briggs 2011]; 0.012 mM for tetrahydrobiopterin (F300Y phosphorylated mutant protein, pH 7.2, 30°C) [Briggs 2011]; 0.014 mM for tetrahydrobiopterin (L294A mutant protein, pH 7.2, 30°C) [Briggs 2011]; 0.014 mM for tetrahydrobiopterin (wild type protein, pH 7.2, 30°C) [Briggs 2011]; 0.015 mM for tetrahydrobiopterin (L294Y mutant protein, pH 7.2, 30°C) [Briggs 2011]; 0.017 mM for tetrahydrobiopterin (A297L phosphorylated mutant protein, pH 7.2, 30°C) [Briggs 2011]; 0.017 mM for tetrahydrobiopterin (Y371F mutant protein, pH 7.2, 30°C) [Briggs 2011]; 0.02 mM for tetrahydrobiopterin (A297L mutant protein, pH 7.2, 30°C) [Briggs 2011]; 0.026 mM for tetrahydrobiopterin (F300Y mutant protein, pH 7.2, 30°C) [Briggs 2011]; 0.027 mM for tetrahydrobiopterin (A297L mutant protein, dopamine bound to the high-affinity site, pH 7.2, 30°C) [Briggs 2011]; 0.027 mM for tetrahydrobiopterin (Y371F mutant protein, dopamine bound to the high-affinity site, pH 7.2, 30°C) [Briggs 2011]; 0.029 mM for tetrahydrobiopterin (L294A phosphorylated mutant protein, pH 7.2, 30°C) [Briggs 2011]; 0.029 mM for tetrahydrobiopterin (Y371F phosphorylated mutant protein, pH 7.2, 30°C) [Briggs 2011]; 0.034 mM for tetrahydrobiopterin (E332D mutant protein, dopamine bound to the high-affinity site, pH 7.2, 30°C) [Briggs 2011]; 0.054 mM for tetrahydrobiopterin (F300A mutant protein, pH 7.2, 30°C) [Briggs 2011]; 0.07 mM for tetrahydrobiopterin (F300A phosphorylated mutant protein, pH 7.2, 30°C) [Briggs 2011]; 0.134 mM for tetrahydrobiopterin (wild type protein, dopamine bound to the high-affinity site, pH 7.2, 30°C) [Briggs 2011]; 0.356 mM for tetrahydrobiopterin (wild type protein, in the presence of dopamine, pH 7.2, 30°C) [Briggs 2011]; 0.507 mM for tetrahydrobiopterin (wild type, phosphorylated protein, in the presence of dopamine, pH 7.2, 30°C) [Briggs 2011]; 0.0081 mM for L-tyrosine (mutant enzyme R37E/R38E, pH and temperature not specified in the publication) [Briggs 2014a]; 0.014 mM for L-tyrosine (mutant enzyme K366L, pH and temperature not specified in the publication) [Briggs 2014a]
KM in Homo sapiens: 0.015 mM for L-tyrosine (mutant enzyme E362R/E365R, pH and temperature not specified in the publication) [Briggs 2014a]; 0.016 mM for L-tyrosine (wild type enzyme, pH and temperature not specified in the publication) [Briggs 2014a]; 0.016 mM for L-tyrosine (mutant enzyme D361N, pH and temperature not specified in the publication) [Briggs 2014a]; 0.016 mM for L-tyrosine (mutant enzyme E362G, pH and temperature not specified in the publication) [Briggs 2014a]; 0.019 mM for L-tyrosine (mutant enzyme E365G, pH and temperature not specified in the publication) [Briggs 2014a]; 0.02 mM for L-tyrosine (mutant enzyme A297L, pH and temperature not specified in the publication) [Briggs 2014a]; 0.025 mM for L-tyrosine (mutant enzyme S368A, pH and temperature not specified in the publication) [Briggs 2014a]

References:
[Martinez 1993] Martinez, A.; Abeygunawardana, C.; Haavik, J.; Flatmark, T.; Mildvan, A.S. Interaction of substrate and pterin cofactor with the metal of human tyrosine hydroxylase as determined by 1H-NMR (1993), Adv. Exp. Med. Biol., 338, 77-80.
[Nasrin 1994] Nasrin, S.; Ichinose, H.; Hidaka, H.; Nagatsu, T. Recombinant human tyrosine hydroxylase types 1-4 show regulatory kinetic properties for the natural (6R)-tetrahydrobiopterin cofactor (1994), J. Biochem., 116, 393-398.
[Haavik 1997] Haavik, J. L-DOPA is a substrate for tyrosine hydroxylase (1997), J. Neurochem., 69, 1720-1728.
[Martinez 1996] Martinez, A.; Haavik, J.; Flatmark, T.; Arrondo, J.L.; Muga, A. Conformational properties and stability of tyrosine hydroxylase studied by infrared spectroscopy. Effect of iron/catecholamine binding and phosphorylation (1996), J. Biol. Chem., 271, 19737-19742.
[Almas 2000] Almas, B.; Toska, K.; Teigen, K.; Groehn, V.; Pfleiderer, W.; Martinez, A.; Flatmark, T.; Haavik, J. A kinetic and conformational study on the interaction of tetrahydropteridines with tyrosine hydroxylase (2000), Biochemistry, 39, 13676-13686.
[Marles 2003] Marles, L.K.; Peters, E.M.; Tobin, D.J.; Hibberts, N.A.; Schallreuter, K.U. Tyrosine hydroxylase isoenzyme I is present in human melanosomes: a possible novel function in pigmentation (2003), Exp. Dermatol., 12, 61-70.
[Royo 2004] Royo, M.; Daubner, S.C.; Fitzpatrick, P.F. Effects of mutations in tyrosine hydroxylase associated with progressive dystonia on the activity and stability of the protein (2004), Proteins, 58, 14-21.
[Frantom 2006] Frantom, P.A.; Seravalli, J.; Ragsdale, S.W.; Fitzpatrick, P.F. Reduction and oxidation of the active site iron in tyrosine hydroxylase: kinetics and specificity (2006), Biochemistry, 45, 2372-2379.
[Sura 2006] Sura, G.R.; Lasagna, M.; Gawandi, V.; Reinhart, G.D.; Fitzpatrick, P.F. Effects of ligands on the mobility of an active-site loop in tyrosine hydroxylase as monitored by fluorescence anisotropy (2006), Biochemistry, 45, 9632-9638.
[Urano 2006] Urano, F.; Hayashi, N.; Arisaka, F.; Kurita, H.; Murata, S.; Ichinose, H. Molecular mechanism for pterin-mediated inactivation of tyrosine hydroxylase: formation of insoluble aggregates of tyrosine hydroxylase (2006), J. Biochem., 139, 625-635.
[Ogawa 2006] Ogawa, S.; Ichinose, H. Effect of metals and phenylalanine on the activity of human tryptophan hydroxylase-2: comparison with that on tyrosine hydroxylase activity (2006), Neurosci. Lett., 401, 261-265.
[Roma 2007] Roma, J.; Saus, E.; Cuadros, M.; Reventos, J.; Sanchez de Toledo, J.; Gallego, S. Characterisation of novel splicing variants of the tyrosine hydroxylase C-terminal domain in human neuroblastic tumours (2007), Biol. Chem., 388, 419-426.
[Rao 2007] Rao, F.; Zhang, L.; Wessel, J.; Zhang, K.; Wen, G.; Kennedy, B.P.; Rana, B.K.; Das, M.; Rodriguez-Flores, J.L.; Smith, D.W.; Cadman, P.E.; Salem, R.M.; Mahata, S.K.; Schork, N.J.; Taupenot, L.; Ziegler, M.G.; OConnor, D.T. Tyrosine hydroxylase, the rate-limiting enzyme in catecholamine biosynthesis: discovery of common human genetic variants governing transcription, autonomic activity, and blood pressure in vivo (2007), Circulation, 116, 993-1006.
[Gos 2008] Gos, T.; Krell, D.; Bielau, H.; Brisch, R.; Truebner, K.; Steiner, J.; Bernstein, H.G.; Jankowski, Z.; Bogerts, B. Tyrosine hydroxylase immunoreactivity in the locus coeruleus is elevated in violent suicidal depressive patients (2008), Eur. Arch. Psychiatry Clin. Neurosci., 258, 513-520.
[Scholz 2008] Scholz, J.; Toska, K.; Luborzewski, A.; Maass, A.; Schuenemann, V.; Haavik, J.; Moser, A. Endogenous tetrahydroisoquinolines associated with Parkinsons disease mimic the feedback inhibition of tyrosine hydroxylase by catecholamines (2008), FEBS J., 275, 2109-2121.
[He 2008] He, D.Y.; Ron, D. Glial cell line-derived neurotrophic factor reverses ethanol-mediated increases in tyrosine hydroxylase immunoreactivity via altering the activity of heat shock protein 90 (2008), J. Biol. Chem., 283, 12811-12818.
[Kawagishi 2008] Kawagishi, K.; Fukushima, N.; Yokouchi, K.; Sumitomo, N.; Kakegawa, A.; Moriizumi, T. Tyrosine hydroxylase-immunoreactive fibers in the human vagus nerve (2008), J. Clin. Neurosci., 15, 1023-1026.
[Thoeny 2008] Thoeny, B.; Calvo, A.C.; Scherer, T.; Svebak, R.M.; Haavik, J.; Blau, N.; Martinez, A. Tetrahydrobiopterin shows chaperone activity for tyrosine hydroxylase (2008), J. Neurochem., 106, 672-681.
[Gao 2007] Gao, N.; Li, Y.H.; Li, X.; Yu, S.; Fu, G.L.; Chen, B. Effect of alpha-synuclein on the promoter activity of tyrosine hydroxylase gene (2007), Neurosci. Bull., 23, 53-57.
[Klongpanichapak 2008] Klongpanichapak, S.; Phansuwan-Pujito, P.; Ebadi, M.; Govitrapong, P. Melatonin inhibits amphetamine-induced increase in alpha-synuclein and decrease in phosphorylated tyrosine hydroxylase in SK-N-SH cells (2008), Neurosci. Lett., 436, 309-313.
[Beach 2008] Beach, T.; Adler, C.; Sue, L.; Peirce, J.; Bachalakuri, J.; Dalsing-Hernandez, J.; Lue, L.; Caviness, J.; Connor, D.; Sabbagh, M.; Walker, D. Reduced striatal tyrosine hydroxylase in incidental Lewy body disease (2008), Acta Neuropathol., 115, 445-451.
[Gordon 2009a] Gordon, S.L.; Bobrovskaya, L.; Dunkley, P.R.; Dickson, P.W. Differential regulation of human tyrosine hydroxylase isoforms 1 and 2 in situ: Isoform 2 is not phosphorylated at Ser35 (2009), Biochim. Biophys. Acta, 1793, 1860-1867.
[Warner 2009] Warner, L.R.; Babbitt, C.C.; Primus, A.E.; Severson, T.F.; Haygood, R.; Wray, G.A. Functional consequences of genetic variation in primates on tyrosine hydroxylase (TH) expression in vitro (2009), Brain Res., 1288, 1-8.
[Nakashima 2009] Nakashima, A.; Hayashi, N.; Kaneko, Y.S.; Mori, K.; Sabban, E.L.; Nagatsu, T.; Ota, A. Role of N-terminus of tyrosine hydroxylase in the biosynthesis of catecholamines (2009), J. Neural Transm., 116, 1355-1362.
[Rosmaninho-Salgado 2009] Rosmaninho-Salgado, J.; Araujo, I.M.; Alvaro, A.R.; Mendes, A.F.; Ferreira, L.; Grouzmann, E.; Mota, A.; Duarte, E.P.; Cavadas, C. Regulation of catecholamine release and tyrosine hydroxylase in human adrenal chromaffin cells by interleukin-1beta: role of neuropeptide Y and nitric oxide (2009), J. Neurochem., 109, 911-922.
[Gordon 2009b] Gordon, S.L.; Webb, J.K.; Shehadeh, J.; Dunkley, P.R.; Dickson, P.W. The low affinity dopamine binding site on tyrosine hydroxylase: the role of the N-terminus and in situ regulation of enzyme activity (2009), Neurochem. Res., 34, 1830-1837.
[Briggs 2011] Briggs, G.D.; Gordon, S.L.; Dickson, P.W. Mutational analysis of catecholamine binding in tyrosine hydroxylase (2011), Biochemistry, 50, 1545-1555.
[Vermeer 2013] Vermeer, L.M.; Higgins, C.A.; Roman, D.L.; Doorn, J.A. Real-time monitoring of tyrosine hydroxylase activity using a plate reader assay (2013), Anal. Biochem., 432, 11-15.
[Calvo 2011] Calvo, A.; Pey, A.; Miranda-Vizuete, A.; Døskeland, A.; Martinez, A. Divergence in enzyme regulation between Caenorhabditis elegans and human tyrosine hydroxylase, the key enzyme in the synthesis of dopamine (2011), Biochem. J., 434, 133-141.
[Roberts 2013] Roberts, K.M.; Fitzpatrick, P.F. Mechanisms of tryptophan and tyrosine hydroxylase (2013), IUBMB Life, 65, 350-357.
[Briggs 2014a] Briggs, G.D.; Bulley, J.; Dickson, P.W. Catalytic domain surface residues mediating catecholamine inhibition in tyrosine hydroxylase (2014), J. Biochem., 155, 183-193.
[Skjevik 2014] Skjevik, A.A.; Mileni, M.; Baumann, A.; Halskau, O.; Teigen, K.; Stevens, R.C.; Martinez, A. The N-terminal sequence of tyrosine hydroxylase is a conformationally versatile motif that binds 14-3-3 proteins and membranes (2014), J. Mol. Biol., 426, 150-168.
[Higgins 2012] Higgins, C.A.; Vermeer, L.M.; Doorn, J.A.; Roman, D.L. Expression and purification of recombinant human tyrosine hydroxylase as a fusion protein in Escherichia coli (2012), Protein Expr. Purif., 84, 219-223.
[Ghorbani 2016] Ghorbani, S.; Fossbakk, A.; Jorge-Finnigan, A.; Flydal, M.I.; Haavik, J.; Kleppe, R. Regulation of tyrosine hydroxylase is preserved across different homo- and heterodimeric 14-3-3 proteins (2016), Amino Acids, 48, 1221-1229 .
[Neira 2016] Neira, J.L.; Hornos, F.; Bacarizo, J.; Camara-Artigas, A.; Gomez, J. The monomeric species of the regulatory domain of tyrosine hydroxylase has a low conformational stability (2016), Biochemistry, 55, 3418-3431 .
[Hole 2015] Hole, M.; Underhaug, J.; Diez, H.; Ying, M.; R?hr, A.K.; Jorge-Finnigan, A.; Fernandez-Castillo, N.; Garcia-Cazorla, A.; Andersson, K.K.; Teigen, K.; Martinez, A. Discovery of compounds that protect tyrosine hydroxylase activity through different mechanisms (2015), Biochim. Biophys. Acta, 1854, 1078-1089 .
[Jorge-Finnigan 2017] Jorge-Finnigan, A.; Kleppe, R.; Jung-Kc, K.; Ying, M.; Marie, M.; Rios-Mondragon, I.; Salvatore, M.F.; Saraste, J.; Martinez, A. Phosphorylation at serine 31 targets tyrosine hydroxylase to vesicles for transport along microtubules (2017), J. Biol. Chem., 292, 14092-14107 .
[Nagatsu 2016] Nagatsu, T.; Nagatsu, I. Tyrosine hydroxylase (TH), its cofactor tetrahydrobiopterin (BH4), other catecholamine-related enzymes, and their human genes in relation to the drug and gene therapies of Parkinsons disease (PD) historical overview and future prospects (2016), J. Neural Transm., 123, 1255-1278 .
[Banerjee 2014] Banerjee, K.; Wang, M.; Cai, E.; Fujiwara, N.; Baker, H.; Cave, J.W. Regulation of tyrosine hydroxylase transcription by hnRNP K and DNA secondary structure (2014), Nat. Commun., 5, 5769 .
[Leite 2016] Leite, F.; Lima, M.; Marino, F.; Cosentino, M.; Ribeiro, L. Dopaminergic receptors and tyrosine hydroxylase expression in peripheral blood mononuclear cells a distinct pattern in central obesity (2016), PLoS ONE, 11, e0147483 .
[Baumann 2016] Baumann, A.; Jorge-Finnigan, A.; Jung-Kc, K.; Sauter, A.; Horvath, I.; Morozova-Roche, L.A.; Martinez, A. Tyrosine hydroxylase binding to phospholipid membranes prompts its amyloid aggregation and compromises bilayer integrity (2016), Sci. Rep., 6, 39488 .
[Wang 2017] Wang, Y.; Sung, C.C.; Chung, K.K. Novel enhancement mechanism of tyrosine hydroxylase enzymatic activity by nitric oxide through S-nitrosylation (2017), Sci. Rep., 7, 44154 .